GUSBP2 (Homo sapiens): relations recorded in Comparative Toxicogenomics Database
Pathway Commons computed the links between genes from records about chemicals. Many just mean that two genes share a chemical or a treatment in the cited papers.

GUSBP2 has its expression controlled by INS [PMID 28628672]; NOG [PMID 27188386].
GUSBP2 is affected by 3-isobutyl-1-methyl-7H-xanthine [PMID 28628672]; N,N-diethyl-m-toluamide [PMID 28991164]; acrylamide [PMID 32763439]; aflatoxin B1 [PMID 22100608]; aristolochic acid A [PMID 33212167]; bisphenol A [PMID 28628672]; bisphenol F [PMID 28628672]; cadmium dichloride [PMID 26472689]; dexamethasone [PMID 28628672]; dorsomorphin [PMID 27188386]; ethylparaben [PMID 37690743]; fipronil [PMID 28991164]; indometacin [PMID 28628672]; methyl methanesulfonate [PMID 23649840]; nickel atom [PMID 25583101]; sunitinib [PMID 31533062]; valproic acid [PMID 23179753, 24383497, 26272509, 27188386].